Organism: Arabidopsis thaliana (Mouse-ear cress)

Sub-pathway: L-leucine from 3-methyl-2-oxobutanoate
Step 1 of 4: 2-isopropylmalate synthase 1, chloroplastic, gene IPMS1 (At1g18500), UniProt Q9LPR4, EC 2.3.3.13
  3-methyl-2-oxobutanoate + acetyl-CoA + H2O = (2S)-2-isopropylmalate + CoA + H(+) [RHEA:21524] PMID:17189332
  Cofactors: Mg(2+), Mn(2+)
  Regulation: Feedback inhibition by Leu.
  Location: Plastid, chloroplast
  Evidence for the pathway: curator inference (PMID:17189332)
Step 1 of 4: 2-isopropylmalate synthase 2, chloroplastic, gene IPMS2 (At1g74040), UniProt Q9C550, EC 2.3.3.13
  3-methyl-2-oxobutanoate + acetyl-CoA + H2O = (2S)-2-isopropylmalate + CoA + H(+) [RHEA:21524] PMID:15155874, PMID:17189332
  Cofactors: Mg(2+), Mn(2+)
  Regulation: Feedback inhibition by Leu.
  Location: Plastid, chloroplast
  Evidence for the pathway: experimental (PMID:15155874, PMID:17189332)
Step 2 of 4: 3-isopropylmalate dehydratase large subunit, chloroplastic, gene IIL1 (At4g13430), UniProt Q94AR8, EC 4.2.1.33, 4.2.1.170
  (2R,3S)-3-isopropylmalate = (2S)-2-isopropylmalate [RHEA:32287] PMID:19597944
  a 2-(omega-methylsulfanyl)alkylmalate = a 2-(omega-methylsulfanyl)alkylmaleate + H2O [RHEA:50632] PMID:19597944
  2-(3-methylsulfanyl)propylmalate = 2-(2-methylsulfanyl)propylmaleate + H2O [RHEA:50652] PMID:19597944
  a 3-(omega-methylsulfanyl)alkylmalate = a 2-(omega-methylsulfanyl)alkylmaleate + H2O [RHEA:50636] PMID:19597944
  2-(2-methylsulfanyl)ethylmalate = 2-(2-methylsulfanyl)ethylmaleate + H2O [RHEA:50648] PMID:19597944
  3-(2-methylsulfanyl)ethylmalate = 2-(2-methylsulfanyl)ethylmaleate + H2O [RHEA:50656] PMID:19597944
  3-(3-methylsulfanyl)propylmalate = 2-(2-methylsulfanyl)propylmaleate + H2O [RHEA:50660] PMID:19597944
  Cofactors: [4Fe-4S] cluster
  Location: Plastid, chloroplast stroma
  Evidence for the pathway: curator inference
Step 2 of 4: 3-isopropylmalate dehydratase small subunit 1, gene SSU1 (At2g43090), UniProt Q9ZW85, EC 4.2.1.33
  (2R,3S)-3-isopropylmalate = (2S)-2-isopropylmalate [RHEA:32287] PMID:19597944
  Location: Plastid, chloroplast stroma. Plastid
  Function: Catalyzes the isomerization between 2-isopropylmalate and 3-isopropylmalate, via the formation of 2-isopropylmaleate (PubMed:19597944). Plays an essential role in leucine biosynthesis (PubMed:19597944, PubMed:20663849, PubMed:24608865, PubMed:32612621). Functions in both the biosynthesis of leucine, and in the methionine chain elongation pathway of aliphatic glucosinolate formation (PubMed:24608865). Plays an essential role in female gametophyte development (PubMed:19597944, PubMed:20663849, PubMed:24608865).
  Evidence for the pathway: curator inference
Step 2 of 4: 3-isopropylmalate dehydratase small subunit 2, gene SSU2 (At2g43100), UniProt Q9ZW84, EC 4.2.1.33, 4.2.1.170
  (2R,3S)-3-isopropylmalate = (2S)-2-isopropylmalate [RHEA:32287] PMID:19597944
  a 2-(omega-methylsulfanyl)alkylmalate = a 2-(omega-methylsulfanyl)alkylmaleate + H2O [RHEA:50632] PMID:19597944
  2-(3-methylsulfanyl)propylmalate = 2-(2-methylsulfanyl)propylmaleate + H2O [RHEA:50652] PMID:19597944
  a 3-(omega-methylsulfanyl)alkylmalate = a 2-(omega-methylsulfanyl)alkylmaleate + H2O [RHEA:50636] PMID:19597944
  2-(2-methylsulfanyl)ethylmalate = 2-(2-methylsulfanyl)ethylmaleate + H2O [RHEA:50648] PMID:19597944
  3-(2-methylsulfanyl)ethylmalate = 2-(2-methylsulfanyl)ethylmaleate + H2O [RHEA:50656] PMID:19597944
  3-(3-methylsulfanyl)propylmalate = 2-(2-methylsulfanyl)propylmaleate + H2O [RHEA:50660] PMID:19597944
  Location: Plastid, chloroplast stroma. Plastid
  Evidence for the pathway: curator inference
Step 2 of 4: 3-isopropylmalate dehydratase small subunit 3, gene SSU3 (At3g58990), UniProt Q9LYT7, EC 4.2.1.33, 4.2.1.170
  (2R,3S)-3-isopropylmalate = (2S)-2-isopropylmalate [RHEA:32287] PMID:19597944
  a 2-(omega-methylsulfanyl)alkylmalate = a 2-(omega-methylsulfanyl)alkylmaleate + H2O [RHEA:50632] PMID:19597944
  2-(3-methylsulfanyl)propylmalate = 2-(2-methylsulfanyl)propylmaleate + H2O [RHEA:50652] PMID:19597944
  a 3-(omega-methylsulfanyl)alkylmalate = a 2-(omega-methylsulfanyl)alkylmaleate + H2O [RHEA:50636] PMID:19597944
  2-(2-methylsulfanyl)ethylmalate = 2-(2-methylsulfanyl)ethylmaleate + H2O [RHEA:50648] PMID:19597944
  3-(2-methylsulfanyl)ethylmalate = 2-(2-methylsulfanyl)ethylmaleate + H2O [RHEA:50656] PMID:19597944
  3-(3-methylsulfanyl)propylmalate = 2-(2-methylsulfanyl)propylmaleate + H2O [RHEA:50660] PMID:19597944
  Location: Plastid, chloroplast stroma. Plastid
  Evidence for the pathway: curator inference
Step 3 of 4: 3-isopropylmalate dehydrogenase 1, chloroplastic, gene IMDH1 (At5g14200), UniProt Q9FMT1, EC 1.1.1.85
  (2R,3S)-3-isopropylmalate + NAD(+) = 4-methyl-2-oxopentanoate + CO2 + NADH [RHEA:32271] PMID:15849421, PMID:19674406, PMID:20840499
  Cofactors: Mg(2+), Mn(2+)
  Regulation: Regulated by a thiol-based redox modification; oxidation by CuCl(2) leads to a decreased activity.
  Location: Plastid, chloroplast stroma
  Evidence for the pathway: experimental (PMID:15849421, PMID:19674406, PMID:20840499)
Step 3 of 4: 3-isopropylmalate dehydrogenase 2, chloroplastic, gene IMDH2 (At1g80560), UniProt P93832, EC 1.1.1.85
  (2R,3S)-3-isopropylmalate + NAD(+) = 4-methyl-2-oxopentanoate + CO2 + NADH [RHEA:32271] PMID:15849421, PMID:20840499
  Cofactors: Mg(2+), Mn(2+)
  Regulation: Regulated by a thiol-based redox modification.
  Location: Plastid, chloroplast stroma
  Function: Involved in leucine biosynthesis; catalyzes the oxidative decarboxylation step in leucine biosynthesis (primary metabolism) (PubMed:21697089). Catalyzes the oxidation of 3-carboxy-2-hydroxy-4-methylpentanoate (3-isopropylmalate, 3-IPM) to 3-carboxy-4-methyl-2-oxopentanoate. The product decarboxylates to 4-methyl-2 oxopentanoate (PubMed:15849421, PubMed:20840499). Required during pollen development and involved in embryo sac development (PubMed:20840499).
  Evidence for the pathway: experimental (PMID:15849421, PMID:20840499)
Step 3 of 4: 3-isopropylmalate dehydrogenase 3, chloroplastic, gene IMDH3 (At1g31180), UniProt Q9SA14, EC 1.1.1.85
  (2R,3S)-3-isopropylmalate + NAD(+) = 4-methyl-2-oxopentanoate + CO2 + NADH [RHEA:32271] PMID:15849421, PMID:20840499
  Cofactors: Mg(2+), Mn(2+)
  Regulation: Regulated by a thiol-based redox modification.
  Location: Plastid, chloroplast stroma
  Function: Involved in leucine biosynthesis; catalyzes the oxidative decarboxylation step in leucine biosynthesis (primary metabolism) (PubMed:21697089). Catalyzes the oxidation of 3-carboxy-2-hydroxy-4-methylpentanoate (3-isopropylmalate, 3-IPM) to 3-carboxy-4-methyl-2-oxopentanoate. The product decarboxylates to 4-methyl-2 oxopentanoate (PubMed:15849421, PubMed:20840499).
  Evidence for the pathway: experimental (PMID:15849421, PMID:20840499)
Step 4 of 4: Branched-chain-amino-acid aminotransferase 2, chloroplastic, gene BCAT2 (At1g10070), UniProt Q9M439, EC 2.6.1.42
  L-leucine + 2-oxoglutarate = 4-methyl-2-oxopentanoate + L-glutamate [RHEA:18321] PMID:18318836
  L-isoleucine + 2-oxoglutarate = (S)-3-methyl-2-oxopentanoate + L-glutamate [RHEA:24801] PMID:18318836
  L-valine + 2-oxoglutarate = 3-methyl-2-oxobutanoate + L-glutamate [RHEA:24813] PMID:18318836
  Cofactors: pyridoxal 5'-phosphate
  Location: Plastid, chloroplast
  Function: Converts 2-oxo acids to branched-chain amino acids. Shows activity with L-Leu, L-Ile and L-Val as amino donors and 2-oxoglutarate as an amino acceptor, but no activity for D-isomers of Leu, Ile, Val, Asp, Glu or Ala.
Step 4 of 4: Branched-chain-amino-acid aminotransferase 3, chloroplastic, gene BCAT3 (At3g49680), UniProt Q9M401, EC 2.6.1.42, 2.6.1.88
  L-leucine + 2-oxoglutarate = 4-methyl-2-oxopentanoate + L-glutamate [RHEA:18321] PMID:18162591
  L-isoleucine + 2-oxoglutarate = (S)-3-methyl-2-oxopentanoate + L-glutamate [RHEA:24801] PMID:18162591
  L-valine + 2-oxoglutarate = 3-methyl-2-oxobutanoate + L-glutamate [RHEA:24813] PMID:18162591
  a 2-oxocarboxylate + L-methionine = 4-methylsulfanyl-2-oxobutanoate + an L-alpha-amino acid [RHEA:31763] PMID:18162591
  Cofactors: pyridoxal 5'-phosphate
  Regulation: Inhibited by Ser- or Thr-derived imine.
  Location: Plastid, chloroplast
Step 4 of 4: Branched-chain-amino-acid aminotransferase 5, chloroplastic, gene BCAT5 (At5g65780), UniProt Q9FYA6, EC 2.6.1.42
  L-leucine + 2-oxoglutarate = 4-methyl-2-oxopentanoate + L-glutamate [RHEA:18321]
  L-isoleucine + 2-oxoglutarate = (S)-3-methyl-2-oxopentanoate + L-glutamate [RHEA:24801]
  L-valine + 2-oxoglutarate = 3-methyl-2-oxobutanoate + L-glutamate [RHEA:24813]
  Cofactors: pyridoxal 5'-phosphate
  Location: Plastid, chloroplast
Step 4 of 4: Branched-chain-amino-acid aminotransferase 6, gene BCAT6 (At1g50110), UniProt Q9LPM9, EC 2.6.1.42
  L-leucine + 2-oxoglutarate = 4-methyl-2-oxopentanoate + L-glutamate [RHEA:18321]
  L-isoleucine + 2-oxoglutarate = (S)-3-methyl-2-oxopentanoate + L-glutamate [RHEA:24801]
  L-valine + 2-oxoglutarate = 3-methyl-2-oxobutanoate + L-glutamate [RHEA:24813]
  Cofactors: pyridoxal 5'-phosphate
  Location: Cytoplasm

Pathway: L-leucine biosynthesis (amino-acid biosynthesis) in Arabidopsis thaliana (Mouse-ear cress).
